Relations of Homo sapiens NOS3 in KEGG, through Pathway Commons
Pathway Commons derived these pairs by rule from the database's reactions. Any PMIDs belong to those reactions, and may not test the pair.

NOS3 catalyses a step that follows the step catalysed by DDO; GMPR; GMPR2; KYAT3; NIT2.
NOS3 catalyses a step that precedes the step catalysed by GLDC; RARS1; RARS2.